thioredoxin:factor 420 oxidoreductase
KEGG reaction R13529

Equation:
Thioredoxin + Coenzyme F420 <=> Thioredoxin disulfide + Reduced coenzyme F420

Compounds:
  Thioredoxin (C00342, C10H14N4O4S2R4)
  Thioredoxin disulfide (C00343, C10H12N4O4S2R4)
  Coenzyme F420 (C00876, C29H36N5O18P)
  Reduced coenzyme F420 (C01080, C29H38N5O18P)

Substrate-product pairs:
  Thioredoxin / Thioredoxin disulfide (RC00013)

Enzymes:
  thioredoxin-disulfide reductase (factor 420-dependent) (EC 1.8.98.8)
